Increase, Oxidative Stress leads to Pulmonary inflammation
Key event relationship 2674, AOP-Wiki
Upstream event: Increase, Oxidative Stress
Downstream event: Pulmonary inflammation

Part of:
- Adverse outcome pathway of PM-induced respiratory toxicity (AOP 452)